MNXR194201: reaction in the MetaNetX namespace

Reaction: O-phospho-L-seryl-[protein] + 5-diphospho-1D-myo-inositol 1,2,3,4,6-pentakisphosphate = O-diphospho-L-seryl-[protein] + 1D-myo-inositol hexakisphosphate
Not balanced or not checked.
Compounds:
- O-phospho-L-seryl-[protein] (MNXM1090331; rheaG:11604)
- 5-diphospho-1D-myo-inositol 1,2,3,4,6-pentakisphosphate (MNXM1102135; chebi:58628), C6H6O27P7, charge -13, SMILES O=P([O-])([O-])O[C@H]1[C@@H](OP(=O)([O-])[O-])[C@H](OP(=O)([O-])[O-])[C@@H](OP(=O)([O-])OP(=O)([O-])[O-])[C@H](OP(=O)([O-])[O-])[C@H]1OP(=O)([O-])[O-]
- O-diphospho-L-seryl-[protein] (MNXM1134995; rheaG:16509)
- 1D-myo-inositol hexakisphosphate (MNXM1364235; chebi:58130), C6H6O24P6, charge -12, SMILES O=P([O-])([O-])O[C@H]1[C@H](OP(=O)([O-])[O-])[C@@H](OP(=O)([O-])[O-])[C@H](OP(=O)([O-])[O-])[C@@H](OP(=O)([O-])[O-])[C@H]1OP(=O)([O-])[O-]

The same reaction in each source database:
- Rhea 64104: 5-diphospho-1D-myo-inositol 1,2,3,4,6-pentakisphosphate + O-phospho-L-seryl-[protein] = O-diphospho-L-seryl-[protein] + 1D-myo-inositol hexakisphosphate
